A pathway in Danio rerio.

Steps of the pathway:
- (wif1, wnt2, wnt10b, wnt7 (wnt7ba), wnt4b, wnt3l (wnt3a), tcl (tlc), dvl3 (dvl3a), wnt8a, wnt16, LRP5, sfzd1 (sfrp1a), wnt2b (wnt2ba), dvl2, wnt1, wnt8b, wnt7a (wnt7aa), sfzd5 (sfrp5), wnt4a, fz12 (inhbb), wnt10a) inhibits gsk3b (gsk3ba)
- FGF; PDGF leads to ptpn11a (dashed line)
- ptpn11a inhibits csk
- csk inhibits (Yes1, fyna)
- (Yes1, fyna) leads to ?
- (Yes1, fyna) inhibits ?
- ? leads to (RhoAd (rhocb), rhoca, RhoAb, rhoac, RhoAa)
- ? inhibits (RhoAd (rhocb), rhoca, RhoAb, rhoac, RhoAa)
- (RhoAd (rhocb), rhoca, RhoAb, rhoac, RhoAa) leads to (rock2b, rock2a, rock1)
- (rock2b, rock2a, rock1) leads to pcp pathway
- ephin B1 (efnb1) leads to dvl2 (dashed line)
- (prickle1a, prickle2 (prickle2b), prickle1 (prickle1a)) inhibits vangl2
- vangl2 leads to (dvl2, dvl3 (dvl3a))
- daam1 (daam1a) -- dvl2
- daam1 (daam1a) leads to (RhoAd (rhocb), rhoca, RhoAb, rhoac, RhoAa)
- daam1 (daam1a) leads to (rac2, rac3 (rac3a), rac1a, rac1b, rac1l)
- (rac2, rac3 (rac3a), rac1a, rac1b, rac1l) leads to (mapk10, mapk8b, mapk9)
- (mapk10, mapk8b, mapk9) leads to pcp pathway
- stat3 leads to X (dashed line)
- X leads to (fzd3 (fzd3a), fzd4, fzd2, fzd10, frzb) (dashed line)
- (fzd3 (fzd3a), fzd4, fzd2, fzd10, frzb) leads to (dvl2, dvl3 (dvl3a))
- has2 leads to laminopoda (catalysed by (rac1a, rac1b, rac1l); dashed line)
- Cytoskeleton (cap1, quo (quob)) leads to (prkcbb, gelsolin (gsna), actr3, evlb, pfn2 (pfn2b), cfl2, csk, nap1l1, evla, pfn2l (pfn2a), capgb, dia1 (cyb5r1), src, tmsb4x, capga, limk1 (limk1a), cfl1, actr2a, limk2, abi1a, actr2b) (dashed line)
- Cytoskeleton (cap1, quo (quob)) leads to laminopoda
- (prkcbb, gelsolin (gsna), actr3, evlb, pfn2 (pfn2b), cfl2, csk, nap1l1, evla, pfn2l (pfn2a), capgb, dia1 (cyb5r1), src, tmsb4x, capga, limk1 (limk1a), cfl1, actr2a, limk2, abi1a, actr2b) leads to Cytoskeleton (dashed line)
- (mkp3 (dusp6), fgf8 (fgf8a), spry4, spry2, fgf3) leads to (pea (etv4), erm (etv5b))
- (vent (ventx), ved, vox) inhibits (sqt (ndr1), boz (dharma))
- (sqt (ndr1), boz (dharma)) leads to oep (tdgf1)

Also drawn, without a connecting line: Ca²⁺; icat (ctnnbip1); NLK (nlk1); groucho1 (tle3b); wnt5a; groucho2 (tle3a); wnt11 (wnt11f2); wnt5b; wnt11r; groucho3 (tle3b); dact2 / drapper; fzd7a; fzd7b; fzd8a; cdx4; celsr1a; vangl1; rfzd8b; mitfa; celsr1b; fzd8c (fzd5); dharma/boz; fzd9 (fzd9b); fzd10; cdc42; cdc42l; cdc42l2; GBP; APC; axin1; cki; axin2; catenin-beta 1 (ctnnb1); catenin-beta 2 (ctnnb2); lef (lef1); cfl1; dia1 (cyb5r1); tcf3 / tcf7l1a; cfl2; limk1 (limk1a); tcf3b / tcf7l1b; limk2; E12 / tcf3 (tcf3a); gelsolin (gsna); tmsb4x; tcf4 (tcf7l2); capga; actr2a; ERK1 / MAPK3; capgb; ERK2 / MAPK1; actr2b; pfn2 (pfn2b); actr3; pfn2l (pfn2a); evla; src; evlb; csk; abi1a; prkcbb; nap1l1; gsc; bmp2b; sp5a; camk2d (camk2d2); otx1; bmp4; Sp5l; camk1g (camk1ga); otx2 (otx2b); chd (chrd); cyclin D1 (ccnd1); pak1; lim1 (lhx1a); Tak1 (map3k7); c-jun; smo; c-myc (myca)

Gene products (150): gbp, vangl2, ventx, tbxta, wnt11, wif1, cdc42l2, camk1ga, apc, ccnd1, abi1a, fzd8a, cdc42, wnt2, rac2, otx2b, fzd9b, wnt11f2, fzd8b, fzd3a, prkcbb, tcf7l1a, cdc42l, wnt10b, wnt7ba, rhocb, mapk10, daam1a, cdx4, axin1, mapk8b, ved, ndr1, gsna, lef1, rock2b, sp5a, wnt4b, rock2a, actr3, fzd7b, wnt3a, tlc, ptpn11a, nlk1, mapk9, tcf7l1b, dvl3a, cki, wnt8a, tle3b, wnt16, prickle1a, lrp5, chrd, evlb, has2, pfn2b, cfl2, dusp6, sfrp1a, wnt5a, vangl1, prickle2b, wnt2ba, eve1, tdgf1, csk, dvl2, dharma, fzd7a, rhoca, axin2, vox, nap1l1, wnt1, evla, pfn2a, gsc, fzd4, etv4, wnt8b, rhoab, otx1, camk2d2, bmp4, rac3a, celsr1b, gpc4, myca, fgf8a, tcf3a, cap1, map3k7, tbx16l, capgb, pak1, cyb5r1, fzd2, mapk1, yes1, src, tmsb4x, fzd10, rock1, wnt7aa, rac1a, capga, quob, mapk3, etv5b, limk1a, celsr1a, spry4, smo, stat3, jun, ctnnbip1, fyna, fzd5, lhx1a, cfl1, tle3a, ctnnb2, noto, mitfa, bmp2b, spry2, gata2a, sfrp5, gsk3ba, ctnnb1, rhoac, wnt4, wnt5b, tbx16, sp5l, dact2, actr2a, inhbb, efnb1, frzb, wnt10a, limk2, rhoaa, fgf3, tcf7l2, rac1b, rac1l, actr2b

Small molecules: Ca²⁺ (CHEBI:29108)

This is the pathway: Non-canonical Wnt pathway
Danio rerio pathway, WikiPathways WP215
Classified as: Wnt signaling, non-canonical pathway

Diagram labels: wnt hompagge_ZF; organizer; actin polymerization; fgf; BMP; nodal; Ca-pathway; ventral genes; other responsive genes
Notes on components:
- wif1: wnt inhibitory factor 1
- tcl (tlc): secreted frizzled-related protein
- NLK (nlk1): Nem like kinase
- sfzd1 (sfrp1a): secreted frizzled-related protein
- icat (ctnnbip1): beta-catenin-interacting protein
- catenin-beta 2 (ctnnb2): 'catenin (cadherin-associated protein), beta 2'
- sfzd5 (sfrp5): secreted frizzled-related protein
- catenin-beta 1 (ctnnb1): 'catenin (cadherin-associated protein), beta 1 '
- dact2 / drapper: 'dapper homolog 2, antagonist of beta-catenin'
References:
- Krens SF et al. (2008) ERK1 and ERK2 MAPK are key regulators of distinct gene sets in zebrafish embryogenesis. BMC Genomics. PMID 18442396